Resveratrol (part 17 of 38)
Homo sapiens, Comparative Toxicogenomics Database, MeSH D000077185

- [Plant Extracts co-treated with Resveratrol] results in decreased expression of KRT85 mRNA (PMID 23557933)
- [Plant Extracts co-treated with Resveratrol] results in decreased expression of KRTAP10-1 mRNA (PMID 23557933)
- [Plant Extracts co-treated with Resveratrol] results in decreased expression of KRTAP10-10 mRNA (PMID 23557933)
- [Plant Extracts co-treated with Resveratrol] results in decreased expression of KRTAP10-11 mRNA (PMID 23557933)
- [Plant Extracts co-treated with Resveratrol] results in decreased expression of KRTAP10-12 mRNA (PMID 23557933)
- [Plant Extracts co-treated with Resveratrol] results in decreased expression of KRTAP10-2 mRNA (PMID 23557933)
- [Plant Extracts co-treated with Resveratrol] results in decreased expression of KRTAP10-4 mRNA (PMID 23557933)
- [Plant Extracts co-treated with Resveratrol] results in decreased expression of KRTAP10-6 mRNA (PMID 23557933)
- [Plant Extracts co-treated with Resveratrol] results in decreased expression of KRTAP10-7 mRNA (PMID 23557933)
- [Plant Extracts co-treated with Resveratrol] results in decreased expression of KRTAP10-8 mRNA (PMID 23557933)
- [Plant Extracts co-treated with Resveratrol] results in decreased expression of KRTAP1-1 mRNA (PMID 23557933)
- [Plant Extracts co-treated with Resveratrol] results in decreased expression of KRTAP12-2 mRNA (PMID 23557933)
- [Plant Extracts co-treated with Resveratrol] results in decreased expression of KRTAP12-3 mRNA (PMID 23557933)
- [Plant Extracts co-treated with Resveratrol] results in decreased expression of KRTAP12-4 mRNA (PMID 23557933)
- [Plant Extracts co-treated with Resveratrol] results in decreased expression of KRTAP13-3 mRNA (PMID 23557933)
- [Plant Extracts co-treated with Resveratrol] results in decreased expression of KRTAP13-4 mRNA (PMID 23557933)
- [Plant Extracts co-treated with Resveratrol] results in decreased expression of KRTAP17-1 mRNA (PMID 23557933)
- [Plant Extracts co-treated with Resveratrol] results in decreased expression of KRTAP19-1 mRNA (PMID 23557933)
- [Plant Extracts co-treated with Resveratrol] results in decreased expression of KRTAP19-3 mRNA (PMID 23557933)
- [Plant Extracts co-treated with Resveratrol] results in decreased expression of KRTAP20-4 mRNA (PMID 23557933)
- [Plant Extracts co-treated with Resveratrol] results in decreased expression of KRTAP2-1 mRNA (PMID 23557933)
- [Plant Extracts co-treated with Resveratrol] results in decreased expression of KRTAP2-4 mRNA (PMID 23557933)
- [Plant Extracts co-treated with Resveratrol] results in decreased expression of KRTAP3-1 mRNA (PMID 23557933)
- [Plant Extracts co-treated with Resveratrol] results in decreased expression of KRTAP4-1 mRNA (PMID 23557933)
- [Plant Extracts co-treated with Resveratrol] results in decreased expression of KRTAP4-11 mRNA (PMID 23557933)
- [Plant Extracts co-treated with Resveratrol] results in decreased expression of KRTAP4-12 mRNA (PMID 23557933)
- [Plant Extracts co-treated with Resveratrol] results in decreased expression of KRTAP4-2 mRNA (PMID 23557933)
- [Plant Extracts co-treated with Resveratrol] results in decreased expression of KRTAP4-3 mRNA (PMID 23557933)
- [Plant Extracts co-treated with Resveratrol] results in decreased expression of KRTAP4-4 mRNA (PMID 23557933)
- [Plant Extracts co-treated with Resveratrol] results in decreased expression of KRTAP4-5 mRNA (PMID 23557933)
- [Plant Extracts co-treated with Resveratrol] results in decreased expression of KRTAP4-8 mRNA (PMID 23557933)
- [Plant Extracts co-treated with Resveratrol] results in decreased expression of KRTAP4-9 mRNA (PMID 23557933)
- [Plant Extracts co-treated with Resveratrol] results in decreased expression of KRTAP5-1 mRNA (PMID 23557933)
- [Plant Extracts co-treated with Resveratrol] results in decreased expression of KRTAP5-10 mRNA (PMID 23557933)
- [Plant Extracts co-treated with Resveratrol] results in decreased expression of KRTAP5-11 mRNA (PMID 23557933)
- [Plant Extracts co-treated with Resveratrol] results in decreased expression of KRTAP5-4 mRNA (PMID 23557933)
- [Plant Extracts co-treated with Resveratrol] results in decreased expression of KRTAP5-5 mRNA (PMID 23557933)
- [Plant Extracts co-treated with Resveratrol] results in decreased expression of KRTAP5-7 mRNA (PMID 23557933)
- [Plant Extracts co-treated with Resveratrol] results in decreased expression of KRTAP6-1 mRNA (PMID 23557933)
- [Plant Extracts co-treated with Resveratrol] results in decreased expression of KRTAP6-2 mRNA (PMID 23557933)
- [Plant Extracts co-treated with Resveratrol] results in decreased expression of KRTAP6-3 mRNA (PMID 23557933)
- [Plant Extracts co-treated with Resveratrol] results in decreased expression of KRTAP7-1 mRNA (PMID 23557933)
- [Plant Extracts co-treated with Resveratrol] results in decreased expression of KRTAP9-3 mRNA (PMID 23557933)
- [Plant Extracts co-treated with Resveratrol] results in decreased expression of KRTAP9-8 mRNA (PMID 23557933)
- [Plant Extracts co-treated with Resveratrol] results in decreased expression of KSR2 mRNA (PMID 23557933)
- [Plant Extracts co-treated with Resveratrol] results in increased expression of KYNU mRNA (PMID 23557933)
- [Coumestrol co-treated with Resveratrol] results in decreased expression of L1CAM mRNA (PMID 19167446)
- [Coumestrol co-treated with Resveratrol] results in increased expression of L2HGDH mRNA (PMID 19167446)
- [Plant Extracts co-treated with Resveratrol] results in increased expression of LACTB mRNA (PMID 23557933)
- [Lipopolysaccharides co-treated with Resveratrol] results in decreased expression of LACTB2 mRNA (PMID 26667767)
- [Plant Extracts co-treated with Resveratrol] results in decreased expression of LAD1 mRNA (PMID 23557933)
- [Plant Extracts co-treated with Resveratrol] results in decreased expression of LAG3 mRNA (PMID 23557933)
- [Plant Extracts co-treated with Resveratrol] results in decreased expression of LAMA5 mRNA (PMID 23557933)
- [Plant Extracts co-treated with Resveratrol] results in decreased expression of LAMB1 mRNA (PMID 23557933)
- [Plant Extracts co-treated with Resveratrol] results in increased expression of LAMTOR3 mRNA (PMID 23557933)
- [Plant Extracts co-treated with Resveratrol] results in decreased expression of LAMTOR5 mRNA (PMID 23557933)
- [Plant Extracts co-treated with Resveratrol] results in increased expression of LAMTOR5 mRNA (PMID 23557933)
- [Plant Extracts co-treated with Resveratrol] results in increased expression of LARS1 mRNA (PMID 23557933)
- [Plant Extracts co-treated with Resveratrol] results in increased expression of LAS1L mRNA (PMID 23557933)
- [Plant Extracts co-treated with Resveratrol] results in decreased expression of LAT mRNA (PMID 23557933)
- [Plant Extracts co-treated with Resveratrol] results in increased expression of LAT2 mRNA (PMID 23557933)
- [Plant Extracts co-treated with Resveratrol] results in increased expression of LAX1 mRNA (PMID 23557933)
- [Plant Extracts co-treated with Resveratrol] results in decreased expression of LBP mRNA (PMID 23557933)
- [Coumestrol co-treated with Resveratrol] results in increased expression of LBR mRNA (PMID 19167446)
- [Plant Extracts co-treated with Resveratrol] results in increased expression of LBR mRNA (PMID 23557933)
- [Plant Extracts co-treated with Resveratrol] results in decreased expression of LBX1 mRNA (PMID 23557933)
- [Plant Extracts co-treated with Resveratrol] results in decreased expression of LBX2 mRNA (PMID 23557933)
- [Plant Extracts co-treated with Resveratrol] results in decreased expression of LCE1A mRNA (PMID 23557933)
- [Plant Extracts co-treated with Resveratrol] results in decreased expression of LCE1C mRNA (PMID 23557933)
- [Plant Extracts co-treated with Resveratrol] results in decreased expression of LCE1D mRNA (PMID 23557933)
- [Plant Extracts co-treated with Resveratrol] results in decreased expression of LCE1F mRNA (PMID 23557933)
- [Plant Extracts co-treated with Resveratrol] results in decreased expression of LCE2A mRNA (PMID 23557933)
- [Plant Extracts co-treated with Resveratrol] results in decreased expression of LCE2B mRNA (PMID 23557933)
- [Plant Extracts co-treated with Resveratrol] results in decreased expression of LCE2C mRNA (PMID 23557933)
- [Plant Extracts co-treated with Resveratrol] results in decreased expression of LCE3D mRNA (PMID 23557933)
- [Plant Extracts co-treated with Resveratrol] results in decreased expression of LCE3E mRNA (PMID 23557933)
- [Plant Extracts co-treated with Resveratrol] results in decreased expression of LCE4A mRNA (PMID 23557933)
- [Plant Extracts co-treated with Resveratrol] results in decreased expression of LCE5A mRNA (PMID 23557933)
- [Plant Extracts co-treated with Resveratrol] results in increased expression of LCMT2 mRNA (PMID 23557933)
- [Plant Extracts co-treated with Resveratrol] results in decreased expression of LCN10 mRNA (PMID 23557933)
- [Lipopolysaccharides co-treated with Resveratrol] results in decreased expression of LCOR mRNA (PMID 26667767)
- [Plant Extracts co-treated with Resveratrol] results in increased expression of LCORL mRNA (PMID 23557933)
- [Plant Extracts co-treated with Resveratrol] results in decreased expression of LCP2 mRNA (PMID 23557933)
- [Plant Extracts co-treated with Resveratrol] results in decreased expression of LCT mRNA (PMID 23557933)
- [Plant Extracts co-treated with Resveratrol] results in increased expression of LDHA mRNA (PMID 23557933)
- [Plant Extracts co-treated with Resveratrol] results in increased expression of LDHB mRNA (PMID 23557933)
- 25-hydroxycholesterol inhibits the reaction [[Resveratrol results in increased activity of and results in increased cleavage of SREBF2 protein] which results in increased expression of LDLR mRNA] (PMID 22153697)
- 25-hydroxycholesterol inhibits the reaction [Resveratrol results in increased expression of LDLR mRNA] (PMID 22153697)
- [Resveratrol results in increased activity of and results in increased cleavage of [SREBF1 protein co-treated with SREBF2 protein]] which results in increased expression of LDLR mRNA (PMID 22153697)
- Resveratrol results in increased expression of and results in increased activity of LDLR protein (PMID 22153697)
- [Plant Extracts co-treated with Resveratrol] results in decreased expression of LDLRAD2 mRNA (PMID 23557933)
- [Plant Extracts co-treated with Resveratrol] results in decreased expression of LDOC1 mRNA (PMID 23557933)
- [Plant Extracts co-treated with Resveratrol] results in decreased expression of LEFTY2 mRNA (PMID 23557933)
- [Plant Extracts co-treated with Resveratrol] results in decreased expression of LELP1 mRNA (PMID 23557933)
- [Plant Extracts co-treated with Resveratrol] results in increased expression of LEO1 mRNA (PMID 23557933)
- [Plant Extracts co-treated with Resveratrol] results in decreased expression of LGALS8 mRNA (PMID 23557933)
- [Plant Extracts co-treated with Resveratrol] results in decreased expression of LGALS9B mRNA (PMID 23557933)
- [Plant Extracts co-treated with Resveratrol] results in decreased expression of LGALS9C mRNA (PMID 23557933)
- [Plant Extracts co-treated with Resveratrol] results in decreased expression of LGI3 mRNA (PMID 23557933)
- [Plant Extracts co-treated with Resveratrol] results in decreased expression of LHB mRNA (PMID 23557933)
- [Plant Extracts co-treated with Resveratrol] results in decreased expression of LHFPL4 mRNA (PMID 23557933)
- [Plant Extracts co-treated with Resveratrol] results in decreased expression of LHX6 mRNA (PMID 23557933)
- Resveratrol results in increased expression of and results in increased secretion of LIF protein (PMID 18592012)
- [Coumestrol co-treated with Resveratrol] results in increased expression of LIG1 mRNA (PMID 19167446)
- [Plant Extracts co-treated with Resveratrol] results in increased expression of LIG4 mRNA (PMID 23557933)
- [Plant Extracts co-treated with Resveratrol] results in decreased expression of LIME1 mRNA (PMID 23557933)
- [Plant Extracts co-treated with Resveratrol] results in decreased expression of LIN28A mRNA (PMID 23557933)
- [Lipopolysaccharides co-treated with Resveratrol] results in decreased expression of LIN54 mRNA (PMID 26667767)
- [Coumestrol co-treated with Resveratrol] results in decreased expression of LIN7A mRNA (PMID 19167446)
- [Plant Extracts co-treated with Resveratrol] results in increased expression of LIN7C mRNA (PMID 23557933)
- [Coumestrol co-treated with Resveratrol] results in increased expression of LINC00052 mRNA (PMID 19167446)
- [Plant Extracts co-treated with Resveratrol] results in decreased expression of LINC00242 mRNA (PMID 23557933)
- [Plant Extracts co-treated with Resveratrol] results in decreased expression of LINC00315 mRNA (PMID 23557933)
- [Plant Extracts co-treated with Resveratrol] results in decreased expression of LINC00319 mRNA (PMID 23557933)
- [Plant Extracts co-treated with Resveratrol] results in decreased expression of LINC00326 mRNA (PMID 23557933)
- [Plant Extracts co-treated with Resveratrol] results in decreased expression of LINC00474 mRNA (PMID 23557933)
- [Plant Extracts co-treated with Resveratrol] results in decreased expression of LINC00477 mRNA (PMID 23557933)
- [Plant Extracts co-treated with Resveratrol] results in decreased expression of LINC00479 mRNA (PMID 23557933)
- [Plant Extracts co-treated with Resveratrol] results in decreased expression of LINC00482 mRNA (PMID 23557933)
- [Plant Extracts co-treated with Resveratrol] results in decreased expression of LINC00523 mRNA (PMID 23557933)
- [Plant Extracts co-treated with Resveratrol] results in decreased expression of LINC00528 mRNA (PMID 23557933)
- [Plant Extracts co-treated with Resveratrol] results in decreased expression of LINC00574 mRNA (PMID 23557933)
- [Plant Extracts co-treated with Resveratrol] results in decreased expression of LINC00652 mRNA (PMID 23557933)
- [Plant Extracts co-treated with Resveratrol] results in decreased expression of LINC00671 mRNA (PMID 23557933)
- [Plant Extracts co-treated with Resveratrol] results in decreased expression of LINC01121 mRNA (PMID 23557933)
- [Plant Extracts co-treated with Resveratrol] results in decreased expression of LINC01140 mRNA (PMID 23557933)
- [Plant Extracts co-treated with Resveratrol] results in decreased expression of LINC01555 mRNA (PMID 23557933)
- [Plant Extracts co-treated with Resveratrol] results in decreased expression of LINC01558 mRNA (PMID 23557933)
- [Plant Extracts co-treated with Resveratrol] results in decreased expression of LINC01565 mRNA (PMID 23557933)
- [Plant Extracts co-treated with Resveratrol] results in decreased expression of LINC01587 mRNA (PMID 23557933)
- [Plant Extracts co-treated with Resveratrol] results in decreased expression of LINC01600 mRNA (PMID 23557933)
- [Plant Extracts co-treated with Resveratrol] results in decreased expression of LINC01620 mRNA (PMID 23557933)
- [Plant Extracts co-treated with Resveratrol] results in decreased expression of LINC02870 mRNA (PMID 23557933)
- [Plant Extracts co-treated with Resveratrol] results in decreased expression of LINC02875 mRNA (PMID 23557933)
- [Plant Extracts co-treated with Resveratrol] results in decreased expression of LINGO3 mRNA (PMID 23557933)
- [Plant Extracts co-treated with Resveratrol] results in increased expression of LINS1 mRNA (PMID 23557933)
- [Lipopolysaccharides co-treated with Resveratrol] results in decreased expression of LIPG mRNA (PMID 26667767)
- [Plant Extracts co-treated with Resveratrol] results in decreased expression of LIPG mRNA (PMID 23557933)
- [Plant Extracts co-treated with Resveratrol] results in decreased expression of LLCFC1 mRNA (PMID 23557933)
- [Plant Extracts co-treated with Resveratrol] results in decreased expression of LLPH mRNA (PMID 23557933)
- [Plant Extracts co-treated with Resveratrol] results in increased expression of LLPH mRNA (PMID 23557933)
- [Plant Extracts co-treated with Resveratrol] results in decreased expression of LMAN1L mRNA (PMID 23557933)
- [Plant Extracts co-treated with Resveratrol] results in increased expression of LMAN2 mRNA (PMID 23557933)
- [Plant Extracts co-treated with Resveratrol] results in increased expression of LMBRD2 mRNA (PMID 23557933)
- [Coumestrol co-treated with Resveratrol] results in decreased expression of LMCD1 mRNA (PMID 19167446)
- [Plant Extracts co-treated with Resveratrol] results in decreased expression of LMCD1 mRNA (PMID 23557933)
- Resveratrol promotes the reaction [LMNA protein binds to and results in increased activity of SIRT1 protein] (PMID 23217256)
- Resveratrol promotes the reaction [[LMNA protein binds to and results in increased activity of SIRT1 protein] which results in decreased acetylation of TP53 protein] (PMID 23217256)
- [Coumestrol co-treated with Resveratrol] results in increased expression of LMNB1 mRNA (PMID 19167446)
- [Coumestrol co-treated with Resveratrol] results in increased expression of LMNB2 mRNA (PMID 19167446)
- [Plant Extracts co-treated with Resveratrol] results in decreased expression of LMO1 mRNA (PMID 23557933)
- [Plant Extracts co-treated with Resveratrol] results in decreased expression of LMOD1 mRNA (PMID 23557933)
- [Plant Extracts co-treated with Resveratrol] results in decreased expression of LMTK3 mRNA (PMID 23557933)
- [Plant Extracts co-treated with Resveratrol] results in decreased expression of LMX1A mRNA (PMID 23557933)
- [Plant Extracts co-treated with Resveratrol] results in decreased expression of LMX1B mRNA (PMID 23557933)
- [Plant Extracts co-treated with Resveratrol] results in increased expression of LONP1 mRNA (PMID 23557933)
- [Plant Extracts co-treated with Resveratrol] results in increased expression of LONP2 mRNA (PMID 23557933)
- [Plant Extracts co-treated with Resveratrol] results in increased expression of LONRF3 mRNA (PMID 23557933)
- [Plant Extracts co-treated with Resveratrol] results in decreased expression of LOXL4 mRNA (PMID 23557933)
- [Plant Extracts co-treated with Resveratrol] results in increased expression of LPCAT2 mRNA (PMID 23557933)
- [Plant Extracts co-treated with Resveratrol] results in decreased expression of LPCAT4 mRNA (PMID 23557933)
- [Lipopolysaccharides co-treated with Resveratrol] results in decreased expression of LPGAT1 mRNA (PMID 26667767)
- [Plant Extracts co-treated with Resveratrol] results in increased expression of LPGAT1 mRNA (PMID 23557933)
- LPIN1 affects the reaction [Resveratrol inhibits the reaction [TGFB1 protein results in increased expression of SERPINE1 protein]] (PMID 27345520)
- [Plant Extracts co-treated with Resveratrol] results in increased expression of LPIN1 mRNA (PMID 23557933)
- Resveratrol inhibits the reaction [TGFB1 protein results in decreased expression of LPIN1 mRNA] (PMID 27345520)
- Resveratrol inhibits the reaction [TGFB1 protein results in decreased expression of LPIN1 protein] (PMID 27345520)
- Resveratrol results in decreased ubiquitination of and results in decreased degradation of and results in increased expression of LPIN1 protein (PMID 27345520)
- [Plant Extracts co-treated with Resveratrol] results in decreased expression of LRAT mRNA (PMID 23557933)
- [Plant Extracts co-treated with Resveratrol] results in decreased expression of LRATD1 mRNA (PMID 23557933)
- [Plant Extracts co-treated with Resveratrol] results in decreased expression of LRFN3 mRNA (PMID 23557933)
- [Plant Extracts co-treated with Resveratrol] results in decreased expression of LRFN5 mRNA (PMID 23557933)
- [Coumestrol co-treated with Resveratrol] results in increased expression of LRIG1 mRNA (PMID 19167446)
- [Plant Extracts co-treated with Resveratrol] results in decreased expression of LRIT1 mRNA (PMID 23557933)
- [Plant Extracts co-treated with Resveratrol] results in decreased expression of LRP4 mRNA (PMID 23557933)
- [Coumestrol co-treated with Resveratrol] results in increased expression of LRP8 mRNA (PMID 19167446)
- [Coumestrol co-treated with Resveratrol] results in increased expression of LRR1 mRNA (PMID 19167446)
- [Plant Extracts co-treated with Resveratrol] results in increased expression of LRR1 mRNA (PMID 23557933)
- [Plant Extracts co-treated with Resveratrol] results in decreased expression of LRRC10 mRNA (PMID 23557933)
- [Plant Extracts co-treated with Resveratrol] results in decreased expression of LRRC18 mRNA (PMID 23557933)
- [Plant Extracts co-treated with Resveratrol] results in decreased expression of LRRC26 mRNA (PMID 23557933)
- [Plant Extracts co-treated with Resveratrol] results in decreased expression of LRRC3 mRNA (PMID 23557933)
- [Plant Extracts co-treated with Resveratrol] results in increased expression of LRRC39 mRNA (PMID 23557933)
- [Plant Extracts co-treated with Resveratrol] results in increased expression of LRRC40 mRNA (PMID 23557933)
- [Plant Extracts co-treated with Resveratrol] results in increased expression of LRRC47 mRNA (PMID 23557933)
- [Plant Extracts co-treated with Resveratrol] results in decreased expression of LRRC52 mRNA (PMID 23557933)
- [Plant Extracts co-treated with Resveratrol] results in decreased expression of LRRC53 mRNA (PMID 23557933)
- [Plant Extracts co-treated with Resveratrol] results in decreased expression of LRRC55 mRNA (PMID 23557933)
- [Plant Extracts co-treated with Resveratrol] results in decreased expression of LRRC61 mRNA (PMID 23557933)
- [Plant Extracts co-treated with Resveratrol] results in decreased expression of LRRC71 mRNA (PMID 23557933)
- [Plant Extracts co-treated with Resveratrol] results in decreased expression of LRRC75B mRNA (PMID 23557933)
- [Plant Extracts co-treated with Resveratrol] results in increased expression of LRRFIP1 mRNA (PMID 23557933)
- [Plant Extracts co-treated with Resveratrol] results in increased expression of LRRFIP2 mRNA (PMID 23557933)
- [Plant Extracts co-treated with Resveratrol] results in increased expression of LRRK2 mRNA (PMID 23557933)
- [Plant Extracts co-treated with Resveratrol] results in decreased expression of LRRN4CL mRNA (PMID 23557933)
- [Plant Extracts co-treated with Resveratrol] results in decreased expression of LRTM1 mRNA (PMID 23557933)
- [Plant Extracts co-treated with Resveratrol] results in decreased expression of LRTOMT mRNA (PMID 23557933)
- [Plant Extracts co-treated with Resveratrol] results in increased expression of LSM10 mRNA (PMID 23557933)
- [Plant Extracts co-treated with Resveratrol] results in increased expression of LSM14A mRNA (PMID 23557933)
- [Plant Extracts co-treated with Resveratrol] results in increased expression of LSM14B mRNA (PMID 23557933)
- [Plant Extracts co-treated with Resveratrol] results in increased expression of LSM6 mRNA (PMID 23557933)
- [Plant Extracts co-treated with Resveratrol] results in increased expression of LSM8 mRNA (PMID 23557933)
- [Plant Extracts co-treated with Resveratrol] results in decreased expression of LTA mRNA (PMID 23557933)
- [Plant Extracts co-treated with Resveratrol] results in decreased expression of LTB4R2 mRNA (PMID 23557933)
- [Plant Extracts co-treated with Resveratrol] results in decreased expression of LTBP2 mRNA (PMID 23557933)
- Resveratrol inhibits the reaction [Oxygen deficiency results in increased expression of LTBR mRNA] (PMID 23452621)
- [Plant Extracts co-treated with Resveratrol] results in increased expression of LTN1 mRNA (PMID 23557933)
- [Plant Extracts co-treated with Resveratrol] results in increased expression of LUC7L mRNA (PMID 23557933)
- [Plant Extracts co-treated with Resveratrol] results in increased expression of LUC7L2 mRNA (PMID 23557933)
- [Lipopolysaccharides co-treated with Resveratrol] results in decreased expression of LUM mRNA (PMID 26667767)
- [Plant Extracts co-treated with Resveratrol] results in decreased expression of LY6D mRNA (PMID 23557933)
- [Plant Extracts co-treated with Resveratrol] results in decreased expression of LY6E mRNA (PMID 23557933)
- [Plant Extracts co-treated with Resveratrol] results in decreased expression of LY6G6C mRNA (PMID 23557933)
- [Plant Extracts co-treated with Resveratrol] results in decreased expression of LY6H mRNA (PMID 23557933)
- [Plant Extracts co-treated with Resveratrol] results in increased expression of LY75 mRNA (PMID 23557933)
- [Plant Extracts co-treated with Resveratrol] results in increased expression of LYN mRNA (PMID 23557933)
- [Plant Extracts co-treated with Resveratrol] results in decreased expression of LYPD1 mRNA (PMID 23557933)
- [Plant Extracts co-treated with Resveratrol] results in decreased expression of LYPD5 mRNA (PMID 23557933)
- [Coumestrol co-treated with Resveratrol] results in increased expression of LYPD6 mRNA (PMID 19167446)
- [Plant Extracts co-treated with Resveratrol] results in decreased expression of LYPD6 mRNA (PMID 23557933)
- [Plant Extracts co-treated with Resveratrol] results in decreased expression of LYPLA2P1 mRNA (PMID 23557933)
- [Plant Extracts co-treated with Resveratrol] results in increased expression of LYRM7 mRNA (PMID 23557933)
- [Plant Extracts co-treated with Resveratrol] results in increased expression of LYST mRNA (PMID 23557933)
- [Plant Extracts co-treated with Resveratrol] results in increased expression of LZIC mRNA (PMID 23557933)
- [Plant Extracts co-treated with Resveratrol] results in increased expression of LZTFL1 mRNA (PMID 23557933)
- [Plant Extracts co-treated with Resveratrol] results in increased expression of LZTR1 mRNA (PMID 23557933)
- [Plant Extracts co-treated with Resveratrol] results in increased expression of MACF1 mRNA (PMID 23557933)
- [Coumestrol co-treated with Resveratrol] results in increased expression of MAD2L1 mRNA (PMID 19167446)
- [Plant Extracts co-treated with Resveratrol] results in decreased expression of MAD2L1BP mRNA (PMID 23557933)
- [Plant Extracts co-treated with Resveratrol] results in increased expression of MAD2L1BP mRNA (PMID 23557933)
- [Plant Extracts co-treated with Resveratrol] results in decreased expression of MADCAM1 mRNA (PMID 23557933)
- [Plant Extracts co-treated with Resveratrol] results in increased expression of MAEA mRNA (PMID 23557933)
- [Plant Extracts co-treated with Resveratrol] results in decreased expression of MAFA mRNA (PMID 23557933)
- [Plant Extracts co-treated with Resveratrol] results in decreased expression of MAGEA12 mRNA (PMID 23557933)
- [Plant Extracts co-treated with Resveratrol] results in decreased expression of MAGEA3 mRNA (PMID 23557933)
- [Plant Extracts co-treated with Resveratrol] results in decreased expression of MAGEA4 mRNA (PMID 23557933)
- [Plant Extracts co-treated with Resveratrol] results in decreased expression of MAGEA8 mRNA (PMID 23557933)
- [Plant Extracts co-treated with Resveratrol] results in decreased expression of MAGEA9 mRNA (PMID 23557933)
- [Plant Extracts co-treated with Resveratrol] results in decreased expression of MAGEB2 mRNA (PMID 23557933)
- [Plant Extracts co-treated with Resveratrol] results in decreased expression of MAGEB6B mRNA (PMID 23557933)
- [Plant Extracts co-treated with Resveratrol] results in increased expression of MAGOH mRNA (PMID 23557933)
- [Coumestrol co-treated with Resveratrol] results in increased expression of MAGOHB mRNA (PMID 19167446)
- [Lipopolysaccharides co-treated with Resveratrol] results in decreased expression of MAK16 mRNA (PMID 26667767)
- [Plant Extracts co-treated with Resveratrol] results in increased expression of MAK16 mRNA (PMID 23557933)
- MALAT1 protein affects the reaction [Resveratrol inhibits the reaction [Lithium Chloride results in increased expression of MMP7 protein]] (PMID 24244343)
- MALAT1 protein affects the reaction [Resveratrol inhibits the reaction [Lithium Chloride results in increased expression of MYC protein]] (PMID 24244343)
- MALAT1 protein inhibits the reaction [Resveratrol results in decreased expression of MMP7 protein] (PMID 24244343)
- MALAT1 protein inhibits the reaction [Resveratrol results in decreased expression of MYC protein] (PMID 24244343)
- [Plant Extracts co-treated with Resveratrol] results in increased expression of MALAT1 mRNA (PMID 23557933)
- Resveratrol inhibits the reaction [Arsenic Trioxide results in increased expression of MALAT1] (PMID 40041754)
- [Plant Extracts co-treated with Resveratrol] results in decreased expression of MALL mRNA (PMID 23557933)
- [Plant Extracts co-treated with Resveratrol] results in increased expression of MALT1 mRNA (PMID 23557933)
- [Plant Extracts co-treated with Resveratrol] results in decreased expression of MAMDC4 mRNA (PMID 23557933)
- [Plant Extracts co-treated with Resveratrol] results in decreased expression of MAMSTR mRNA (PMID 23557933)
- [Coumestrol co-treated with Resveratrol] results in increased expression of MANEA mRNA (PMID 19167446)
- [Coumestrol co-treated with Resveratrol] results in decreased expression of MAP1B mRNA (PMID 19167446)
- [Plant Extracts co-treated with Resveratrol] results in decreased expression of MAP1B mRNA (PMID 23557933)
- [Doxorubicin co-treated with Resveratrol] results in decreased expression of MAP1LC3A mRNA (PMID 26969377)
- 3-methyladenine inhibits the reaction [[TNF protein co-treated with Resveratrol] results in increased expression of MAP1LC3B protein alternative form] (PMID 24145604)
- 6-chloro-2,3,4,9-tetrahydro-1H-carbazole-1-carboxamide inhibits the reaction [[TNF protein co-treated with Resveratrol] results in increased expression of MAP1LC3B protein alternative form] (PMID 24145604)
- bafilomycin A1 promotes the reaction [Resveratrol results in increased expression of MAP1LC3B protein alternative form] (PMID 24145604)
- Chloroquine promotes the reaction [[TNF protein co-treated with Resveratrol] results in increased expression of MAP1LC3B protein alternative form] (PMID 24145604)
- dorsomorphin inhibits the reaction [Resveratrol affects the metabolism of MAP1LC3B protein] (PMID 23680031)
- [Doxorubicin co-treated with Resveratrol] results in increased lipidation of MAP1LC3B protein (PMID 26969377)
- Niacinamide inhibits the reaction [[TNF protein co-treated with Resveratrol] results in increased expression of MAP1LC3B protein alternative form] (PMID 24145604)
